MNXR149398: vinorine hydroxylase

Reaction: vinorine (MNXM1371437) + a reduced flavin (MNXM728238) + O2 (MNXM735438) = an oxidized flavin (MNXM729100) + 21-epi-vomilenine (MNXM819160) + H2O (WATER)
Not balanced or not checked.
EC numbers: 1.14.14.104 (vinorine hydroxylase)

The same reaction in each source database:
- MetaCyc 1.14.13.75-RXN: vinorine + dioxygen + a reduced [NADPH-hemoprotein reductase] => 21-epi-vomilenine + H2O + an oxidized [NADPH-hemoprotein reductase]
